Pathway figure: Slit/Robo interactions and their roles in carcinogenesis
Paper: Slit/Robo pathway: a promising therapeutic target for cancer. Rishi K. Gara, et al. Drug Discov Today. ;20(1):156-164. PMC4445861, F2
Text mining of the figure suggests these Homo sapiens genes: HGF, GSK3B, CTNNB1, DCC, GRB2, CXCR4, PI3, MMP9, MMP2, CDC42, SLIT1, SLIT2, CDH1

Caption: Slit/Robo interactions and their roles in carcinogenesis. (a) Slit1,2/Robo1 can inhibit cell invasion by inhibiting the stromal-derived factor (SDF)-1/CXCR4 axis and can attenuate cell cycle progression by destruction of β-catenin and cell division control protein (CDC)42 expression. (b) Alternatively, Slit/Robo interactions suppress hepatocyte growth factor (HGF) expression leading to Met[s7][s8]-dependent inhibition of cell cycle arrest. (c) Slit2/Robo1 axis antagonizes E-cadherin/β-catenin-mediated enhanced cell adhesion. (d) Binding of Slit2,3 with Robo4 releases netrin-1, activating DCC[s9]-regulated activation of caspase-dependent apoptotic cell death. Solid lines represent reported studies and dotted lines represent putative functions. Figure modified [s10]with permission, from []. Abbreviations: GRB, growth factor receptor bound protein; GSK, glycogen synthase kinase; MAPK, mitogen-activated protein kinase; MMP, matrix metalloproteinase; N, nucleus; VEGF, vascular endothelial growth factor.
